Phosphoribosylaminoimidazole carboxylase (ADE2, YOR128C, UniProt P21264); also called AIR carboxylase, AIRC

Organism: Saccharomyces cerevisiae S288C
EC: 4.1.1.21
General function: Involved in phosphoribosylaminoimidazole carboxylase activity
Specific function: 5-amino-1-(5-phospho-D-ribosyl)imidazole-4- carboxylate = 5-amino-1-(5-phospho-D-ribosyl)imidazole + CO(2)

Reactions
Tetrahydrofolic acid + 5'-Phosphoribosyl-N-formylglycinamide => N10-Formyl-THF + Glycineamideribotide
5'-phosphoribosyl-a-N-formylglycineamidine + Tetrahydrofolic acid => water + Glycineamideribotide + 5,10-Methenyltetrahydrofolic acid
N1-(5-phospho-β-D-ribosyl)glycinamide + Adenosine triphosphate + Formic acid => 5'-Phosphoribosyl-N-formylglycinamide + ADP + phosphate + hydron
5-Aminoimidazole ribonucleotide + Carbon dioxide <=> 5-amino-1-(5-phospho-D-ribosyl)imidazole-4-carboxylate + hydron

Pathways
One Carbon Pool by Folate I (PW002468); Purine metabolism (ec00230)

Metabolites
5'-Phosphoribosyl-N-formylglycinamide; 5-Aminoimidazole ribonucleotide; 5-amino-1-(5-phospho-D-ribosyl)imidazole-4-carboxylate; N10-Formyl-THF; Adenosine triphosphate; Tetrahydrofolic acid; 5,10-Methenyltetrahydrofolic acid; Glycineamideribotide; Formic acid; 5-Amino-1-(5-phospho-D-ribosyl)imidazole; hydron; water; phosphate; Carbon dioxide; ADP; 5'-phosphoribosyl-a-N-formylglycineamidine; N1-(5-phospho-β-D-ribosyl)glycinamide

Gene Ontology
Function: purine nucleoside binding; adenyl nucleotide binding; adenyl ribonucleotide binding; ATP binding; phosphoribosylaminoimidazole carboxylase activity; lyase activity; carbon-carbon lyase activity; catalytic activity; carboxy-lyase activity; binding; nucleoside binding
Process: nucleobase, nucleoside, nucleotide and nucleic acid metabolic process; nucleobase, nucleoside and nucleotide metabolic process; nucleoside phosphate metabolic process; nucleotide metabolic process; purine nucleotide metabolic process; purine nucleotide biosynthetic process; purine nucleoside monophosphate biosynthetic process; purine ribonucleoside monophosphate biosynthetic process; IMP biosynthetic process; 'de novo' IMP biosynthetic process; metabolic process; nitrogen compound metabolic process; cellular nitrogen compound metabolic process

References
PMID 2253890, PMID 1514324, PMID 8904341, PMID 9200815, PMID 9169874, PMID 14562106